# coiled-coil domain containing protein 120
KEGG ortholog K25399
Symbol: CCDC120

Functional classification
* KEGG Orthology (KO) > Brite Hierarchies > Protein families: signaling and cellular processes > Cilium and associated proteins
* Cilium and associated proteins > Primary cilia and associated proteins > Other primary cilia associated proteins

Genes in model organisms
* Homo sapiens (human): CCDC120
* Mus musculus (house mouse): Ccdc120
* Rattus norvegicus (rat): Ccdc120
* Danio rerio (zebrafish): ccdc120a

References
* Huang N et al. Hierarchical assembly of centriole subdistal appendages via centrosome binding proteins CCDC120 and CCDC68. Nat Commun 8:15057 (2017) PMID:28422092
